A human gene variant entry

[Variations]
* mutations; OmimVar: 600574

[Networks]
* MAPK signaling (nt06526)

[Diseases]
* Noonan syndrome (H01738)

This variant is LZTR1 mutation.
KEGG variant 8216v1, Homo sapiens
Type: Loss of function
Gene: LZTR1  leucine-zipper-like transcriptional regulator 1

[References]
* Malaquias AC and Jorge AAL. Activation of the MAPK pathway (RASopathies) and partial growth hormone insensitivity. Mol Cell Endocrinol 519:111040 (2021) doi:10.1016/j.mce.2020.111040
